Organism: Homo sapiens
Source: CollecTRI2
Regulator class: transcription cofactor
Content: signed links from curated resources and from text mining of abstracts (ExTRI2); counts in brackets are statements of an increase or a decrease

Activated targets (29):
- PMAIP1 (phorbol-12-myristate-13-acetate-induced protein 1): ExTRI2; PMID 26866517
- CUL4A (cullin 4A): ExTRI2; PMID 30764899
- RUNX2 (RUNX family transcription factor 2): ExTRI2; PMID 25923143
- TEAD1 (TEA domain transcription factor 1): ExTRI2; PMID 37531433
- ERBB2 (erb-b2 receptor tyrosine kinase 2): ExTRI2; PMID 31923801
- CD151 (CD151 molecule (Raph blood group)): ExTRI2; PMID 37809985
- ATR (ATR checkpoint kinase): ExTRI2 (3 up, 0 down); PMID 33952527, 35051531
- CCNA2 (cyclin A2): ExTRI2; PMID 27183383
- RARA (retinoic acid receptor alpha): ExTRI2; PMID 20548336
- KDM3A (lysine demethylase 3A): ExTRI2; PMID 28734980
- SNCA (synuclein alpha): ExTRI2; PMID 36831023
- NOL3 (nucleolar protein 3): ExTRI2 (2 up, 0 down); PMID 26464965
- RB1CC1 (RB1 inducible coiled-coil 1): ExTRI2; PMID 30180906
- HIF1A (hypoxia inducible factor 1 subunit alpha): ExTRI2; PMID 28734980
- MIR223 (microRNA 223): ExTRI2; PMID 33111613
- E2F7 (E2F transcription factor 7): ExTRI2; PMID 25548279
- E2F3 (E2F transcription factor 3): ExTRI2; PMID 25548279
- USP7 (ubiquitin specific peptidase 7): ExTRI2; PMID 27183383
- MAP2K1 (mitogen-activated protein kinase kinase 1): ExTRI2; PMID 29330049
- ZEB1 (zinc finger E-box binding homeobox 1): ExTRI2; PMID 27899639
- VIM (vimentin): ExTRI2 (2 up, 0 down); PMID 30180906, 28401003
- GLUL (glutamate-ammonia ligase): ExTRI2; PMID 37531433
- ATF2 (activating transcription factor 2): ExTRI2 (2 up, 0 down); PMID 36136271
- FOXA2 (forkhead box A2): ExTRI2 (2 up, 0 down); PMID 33009820
- SP7 (Sp7 transcription factor): ExTRI2; PMID 25923143
- SNAI1 (snail family transcriptional repressor 1): ExTRI2 (3 up, 0 down); PMID 30180906, 27899639
- SATB2 (SATB homeobox 2): ExTRI2; PMID 25923143
- KDM5C (lysine demethylase 5C): ExTRI2, GOA; PMID 31691806, 20346720
- CDH2 (cadherin 2): ExTRI2; PMID 30180906

Repressed targets (5):
- APP (amyloid beta precursor protein): ExTRI2 (0 up, 4 down); PMID 37477632, 36899882, 37718819
- CDH1 (cadherin 1): ExTRI2 (1 up, 1 down); PMID 30180906
- RPS6KA1 (ribosomal protein S6 kinase A1): ExTRI2; PMID 29317619
- TOPBP1 (DNA topoisomerase II binding protein 1): ExTRI2; PMID 33010150
- WNT1 (Wnt family member 1): ExTRI2 (1 up, 1 down); PMID 34100557

Targets with no sign in the literature, given a positive sign by the database's default rules (18):
- HTR2A (5-hydroxytryptamine receptor 2A): ExTRI2; PMID 28485378
- MTOR (mechanistic target of rapamycin kinase): ExTRI2; PMID 37477632
- RAC1 (Rac family small GTPase 1): ExTRI2; PMID 22850744
- ZNF711 (ZFX family zinc finger ZNF711): ExTRI2; PMID 20346720
- SYNJ1 (synaptojanin 1): ExTRI2; PMID 36831023
- LMO3 (LIM domain only 3): ExTRI2; PMID 25829251
- WNT2 (Wnt family member 2): ExTRI2; PMID 36518887
- GSK3B (glycogen synthase kinase 3 beta): ExTRI2; PMID 22850744
- SMYD2 (SET and MYND domain containing 2): ExTRI2; PMID 35503397
- NFIA (nuclear factor I A): ExTRI2; PMID 34081130
- CDC20 (cell division cycle 20): TRRUST; PMID 23979597
- YY1 (YY1 transcription factor): ExTRI2; PMID 38165927
- SH3GL2 (SH3 domain containing GRB2 like 2, endophilin A1): ExTRI2; PMID 36831023
- RHOA (ras homolog family member A): ExTRI2; PMID 22850744
- HLA-G (major histocompatibility complex, class I, G): ExTRI2; PMID 30758047
- PRKCA (protein kinase C alpha): ExTRI2; PMID 32958674
- HTR1A (5-hydroxytryptamine receptor 1A): ExTRI2; PMID 28485378
- DNAJC6 (DnaJ heat shock protein family (Hsp40) member C6): ExTRI2; PMID 36831023

Regulator: PHF8 (PHD finger protein 8)
